Pathway figure: Dual roles of GBP2 in innate immunity and cancer
Paper: From mechanisms to therapies: the multifaceted roles of guanylate-binding protein 2 in immunity, cancer, and beyond. Wenqi Cui, et al. Front Immunol. 2025;16(NA). PMC12571816, F7
Possible Homo sapiens genes, matched automatically to the figure's text: EGF, EGFR, RHOA, CDC42, GBP2, STAT1, KIF22, STAT2, STAT3, CTNNB1, MX1

Caption: The dual roles of GBP2 in innate immunity and cancer. GBP2 exhibits context-dependent dual roles in tumorigenesis, either promoting or suppressing cancer progression across different cancer types. On one hand, GBP2 acts as a tumor-promoting factor through multiple mechanisms: it significantly upregulates fibronectin expression, which is essential for GBP2-driven cancer cell invasiveness. Additionally, GBP2 enhances the phosphorylation of STAT3 and STAT2, thereby activating the JAK-STAT signaling pathway to facilitate cell migration and invasion. Furthermore, GBP2 directly interacts with KIF22 on microtubules, impeding the trafficking of epidermal growth factor receptor signaling from endosomes to lysosomes for degradation. This leads to sustained epidermal growth factor receptor signaling and promotes tumor progression. On the other hand, GBP2 also demonstrates tumor-suppressive functions: it promotes STAT1 phosphorylation by competing with the phosphatase SH2-containing protein tyrosine phosphatase 1 for STAT1 binding, resulting in reduced tumor proliferative capacity. Moreover, GBP2 inhibits the Wnt/β-catenin signaling pathway, thereby dampening tumor development and metastasis. It also blocks dynamin-related protein 1 translocation from the cytosol to mitochondria, attenuating dynamin-related protein 1-dependent mitochondrial fission and consequently reducing cancer cell invasion. In certain contexts, GBP2 activates CDC42, leading to decreased invasiveness
